# 3-Aminopropyl(dimethyl)sulfanium <=> 3-Dimethylsulfoniopropionaldehyde
KEGG reaction R13450

## Equation
3-Aminopropyl(dimethyl)sulfanium <=> 3-Dimethylsulfoniopropionaldehyde

## Compounds
* 3-Aminopropyl(dimethyl)sulfanium (C23001, C5H14NS)
* 3-Dimethylsulfoniopropionaldehyde (C23002, C5H11OS)
